Reaction: butanal (MNXM1017) + NADP(+) (MNXM5) = (Z)-but-2-enal (MNXM1364432) + H(+) (MNXM1) + NADPH (MNXM738702)
Mass and charge balanced.
Compounds:
- butanal (MNXM1017; chebi:15743), C4H8O, charge 0, SMILES CCCC=O
- NADP(+) (MNXM5; chebi:58349), C21H25N7O17P3, charge -3, SMILES NC(=O)C1=CC=C[N+]([C@@H]2O[C@H](COP(=O)([O-])OP(=O)([O-])OC[C@H]3O[C@@H](N4C=NC5=C4N=CN=C5N)[C@H](OP(=O)([O-])[O-])[C@@H]3O)[C@@H](O)[C@H]2O)=C1
- (Z)-but-2-enal (MNXM1364432; metacycM:CPD-7600), C4H6O, charge 0, SMILES C/C=C\C=O
- H(+) (MNXM1; mnx:PROTON), H, charge 1, SMILES [H+]
- NADPH (MNXM738702; chebi:57783), C21H26N7O17P3, charge -4, SMILES NC(=O)C1=CN([C@@H]2O[C@H](COP(=O)([O-])OP(=O)([O-])OC[C@H]3O[C@@H](N4C=NC5=C4N=CN=C5N)[C@H](OP(=O)([O-])[O-])[C@@H]3O)[C@@H](O)[C@H]2O)C=CC1

The same reaction in each source database:
- MetaCyc: (Z)-but-2-enal + NADPH + H+ => 1-butanal + NADP+
- ModelSEED: NADPH + H+ + (Z)-but-2-enal = NADP + Butanal

Names: RXN-12292.c; RXN-12292.d
EC numbers: 1.3.1; 1.3.1.-
Source identifiers: MetaCyc RXN-12292, ModelSEED rxn22750, ModelSEED rxn22751
MetaNetX MNXR117469
